BEX1: pathway-derived functional interactions
Reactome functional interaction network. Organism: Homo sapiens.

- BEX1 is functionally linked, without direction, to [same complex, shared input] NGF, NGFR.
- BEX1 is functionally linked, without direction, to [shared input] RIPK2, TRAF6.